amyotrophic lateral sclerosis 2 protein
KEGG ortholog K04575
Symbol: ALS2

Pathways:
  Amyotrophic lateral sclerosis (map05014)
  Pathways of neurodegeneration - multiple diseases (map05022)

Diseases:
  Amyotrophic lateral sclerosis (ALS) (H00058)
  Juvenile primary lateral sclerosis (H00970)
  Infantile-onset ascending hereditary spastic paralysis (H01172)

Functional classification:
  KEGG Orthology (KO) > Brite Hierarchies > Protein families: genetic information processing > Chromosome and associated proteins
  Chromosome and associated proteins > Eukaryotic type > Centrosome formation proteins > Other centrosome associated proteins

Genes in model organisms:
  Homo sapiens (human): ALS2
  Mus musculus (house mouse): Als2
  Drosophila melanogaster (fruit fly): Als2
  Rattus norvegicus (rat): Als2
  Danio rerio (zebrafish): als2b, als2a

Cross-references:
  GO: 0005085 0043539

References:
  Millecamps S et al. Alsin is partially associated with centrosome in human cells. Biochim Biophys Acta 1745:84-100 (2005) doi:10.1016/j.bbamcr.2004.12.008
  Jacquier A et al. Alsin/Rac1 signaling controls survival and growth of spinal motoneurons. Ann Neurol 60:105-17 (2006) doi:10.1002/ana.20886
  Yang Y et al. The gene encoding alsin, a protein with three guanine-nucleotide exchange factor domains, is mutated in a form of recessive amyotrophic lateral sclerosis. Nat Genet 29:160-5 (2001) doi:10.1038/ng1001-160
